Panazon
KEGG drug D02529
Also called: Panazon (TN)

Properties:
  Formula: C14H12N6O6. HCl
  Exact mass: 396.0585
  Mol weight: 396.7426

Efficacy:
  Antibacterial (veterinary)

Cross-references:
  CAS: 2315-20-0
  PubChem: 17396703
  ChEBI: 229883
  LigandBox: D02529
